Working model of the mechanisms whereby PS-1 mutations render neurons vulnerable to mitochondrial dysfunction and apoptosis
Increased Sensitivity to Mitochondrial Toxin-Induced Apoptosis in Neural Cells Expressing Mutant Presenilin-1 Is Linked to Perturbed Calcium Homeostasis and Enhanced Oxyradical Production. Jeffrey N. Keller, et al. J Neurosci. 1998 Jun 15;18(12):4439-4450. PMC6792705, Fig. 6

Working model of the mechanisms whereby PS-1 mutations render neurons vulnerable to mitochondrial dysfunction and apoptosis. PS-1 is localized in the ER. PS-1 mutations perturb ER calcium homeostasis in a manner that enhances calcium release when cells are exposed to various potentially toxic environmental signals (e.g., glutamate, amyloid β-peptide, or agonists that activate the IP3pathway). When mitochondrial electron transport is uncoupled, as in cells exposed to the irreversible succinate dehydrogenase inhibitor 3-NP, calcium efflux from the mitochondria occurs followed by ATP depletion. The elevation of [Ca2+]i in response to mitochondrial impairment is exacerbated in cells expressing mutant PS-1. High cytoplasmic calcium levels promote the production of intramitochondrial and extramitochondrial ROS that damage mitochondrial membranes and proteins resulting in membrane depolarization (Δ¥) and permeability transition (MPT). These mitochondrial alterations result in the release of apoptotic factors (AFs) from mitochondria that then promote nuclear apoptosis. The increased [Ca2+]i and oxidative stress in cells expressing mutant PS-1 may also promote aberrant processing of APP resulting in increased production of amyloidogenic forms of Aβ. Aβ, in turn, may perpetuate a vicious neurodegenerative cascade by inducing oxidative stress, disrupting cellular ion homeostasis and further impairing mitochondrial function. See Discussion for further details and references supporting different aspects of this model.
